Complex: EmrKY-TolC multidrug efflux transport system
Organism: Escherichia coli K-12
Complex Portal accession: CPX-4273

Responsible for the transport of xenobiotics, such as drugs, out of the cell, in particular from the periplasm. Single-component efflux transporters remove toxic compounds from the cytoplasm to the periplasmic space where tolC-dependent transporters expel them from the cell. Member of the major facilitator superfamily (MFS). Play an important role in the antibiotic resistance during biofilm formation and expression of both proteins is induced by antibiotics such as tetracycline.

Gene Ontology: xenobiotic transmembrane transporter activity (GO:0042910); xenobiotic detoxification by transmembrane export across the cell outer membrane (GO:0140330); efflux pump complex (GO:1990281); periplasmic side of plasma membrane (GO:0098567)

Components:
tolC (Outer membrane protein TolC, UniProt P02930), 3 copies
emrK (Probable multidrug resistance protein EmrK, UniProt P52599)
emrY (Probable multidrug resistance protein EmrY, UniProt P52600)

Evidence: biological system reconstruction evidence based on inference from background scientific knowledge used in manual assertion (ECO:0005547)
References: PMID 19721076